L;O
Organism: Homo sapiens
Source: CancerGeneCensus, tissue type

Members (4):
- ATM, CDKN2C, DDX3X, S100A7